Lithocholate (cpd02475) in ModelSEED biochemistry

formula C24H39O3, charge -1, mass 375.0; SMILES C[C@H](CCC(=O)[O-])[C@H]1CC[C@H]2[C@@H]3CC[C@@H]4C[C@H](O)CC[C@]4(C)[C@H]3CC[C@]12C; InChIKey SMEROWZSTRWXGI-HVATVPOCSA-M

Synonyms: 3-alpha-hydroxy-5-beta-cholan-24-oate; 3-alpha-hydroxy-5-beta-cholanate; 3-alpha-hydroxycholanic acid; 3-hydroxycholan-24-oic acid; 3alpha-Hydroxy-5beta-cholanate; 3alpha-Hydroxy-5beta-cholanic acid; 3alpha-hydroxy-5beta-cholan-24-oate; 5-beta-cholanic acid-3-alpha-ol

KEGG C03990; MetaCyc CPD-7235; ChEBI 29744

Formed in:
- FADH2 + Chenodiol => H2O + FAD + Lithocholate (rxn02797, EC 1.17.99.5)
- Cholate + lithocholoyl-CoA <=> Choloyl-CoA + Lithocholate (rxn43864)
- Cholate + lithocholoyl-CoA <=> Choloyl-CoA + Lithocholate (rxn52806)
- Allocholate + lithocholoyl-CoA <=> Lithocholate + allocholoyl-CoA (rxn53562)
- Chenodiol + lithocholoyl-CoA <=> Lithocholate + Chenodeoxycholoyl-CoA (rxn53564)
- beta-Muricholate + lithocholoyl-CoA <=> Lithocholate + beta-muricholoyl-CoA (rxn53565)
- Ursodiol + lithocholoyl-CoA <=> Lithocholate + Ursodeoxycholoyl-CoA (rxn53570)
- H2O + beta-D-glucosyl-(1->3)-O-lithocholate => D-Glucose + Lithocholate (rxn54450)
Consumed in:
- NAD + Lithocholate <=> NADH + H+ + 3-Oxo-5beta-cholanate (rxn02890, EC 1.1.1.52)
- NADPH + O2 + H+ + Lithocholate => H2O + NADP + Murideoxycholic acid (rxn04982, EC 1.14.13.94)
- NADPH + O2 + H+ + Lithocholate => H2O + NADP + Hyodeoxycholate (rxn04985, EC 1.14.13.97)
- O2 + H+ + Lithocholate + NADH-P-OR-NOP <=> H2O + Murideoxycholic acid + NAD-P-OR-NOP (rxn17110, EC 1.14.13.94)
- NADP + Lithocholate <=> NADPH + H+ + 3-Oxo-5beta-cholanate (rxn23106, EC 1.1.1.-)
- NADH + O2 + H+ + Lithocholate => H2O + NAD + Murideoxycholic acid (rxn35627, EC 1.14.13.94)
- O2 + Lithocholate + Reduced flavin <=> H2O + H+ + Hyodeoxycholate + Flavin (rxn40945, EC 1.14.14.57)
- O2 + Lithocholate + Reduced flavin <=> H2O + H+ + Murideoxycholic acid + Flavin (rxn44751, EC 1.14.14.138)
- O2 + Lithocholate + reduced [NADPH--hemoprotein reductase] <=> H2O + H+ + Murideoxycholic acid + oxidized [NADPH--hemoprotein reductase] (rxn49231)
- O2 + Lithocholate + reduced [NADPH--hemoprotein reductase] <=> H2O + H+ + Hyodeoxycholate + oxidized [NADPH--hemoprotein reductase] (rxn49559)
- ATP + CoA + Lithocholate <=> PPi + AMP + lithocholoyl-CoA (rxn52408)
- 3-phosphoadenylylsulfate + Lithocholate <=> Adenosine 3-5-bisphosphate + H+ + lithocholate sulfate (rxn53067)
- UDPglucuronate + Lithocholate <=> UDP + lithocholoyl-24-O-(beta-D-glucuronate) (rxn53388)
- UDPglucuronate + Lithocholate <=> UDP + H+ + lithocholoyl-3-O-(beta-D-glucuronate) (rxn53404)